SLC2A8: pathway-derived functional interactions
Reactome functional interaction network. Organism: Homo sapiens.

- SLC2A8 is functionally linked, without direction, to [same complex, shared input] AAK1, ACTR2, ACTR3, AMPH, ARPC1A, ARPC2, ARPC3, ARPC4, ARPC5, BIN1, CLTA, CLTB, CLTC, CLTCL1, CTTN, DNAJC6, DNM2, EPS15, FCHO1, FCHO2, FNBP1, FNBP1L, GAK, GAPVD1, HIP1, HIP1R, HSPA8, ITSN1, NECAP1, OCRL, PACSIN2, PIK3C2A, RAB5A, REPS1, SGIP1, SH3GL2, SNX9, SYNJ1, SYNJ2, TRIP10, WASL.
- SLC2A8 is inhibited by (-) [inhibition, same complex, shared input] AP2A1, AP2A2, AP2B1, AP2M1, AP2S1.